MNXR105674: Y+LAT2 Utilized transport

Reaction: Na(+) [side 1] + glycine [side 2] + L-tryptophan [side 1] = Na(+) [side 2] + glycine [side 1] + L-tryptophan [side 2]
Mass and charge balanced. Transport between compartments.
Compounds:
- Na(+) (MNXM27; chebi:29101), Na, charge 1, SMILES [Na+]
- glycine (MNXM29; chebi:57305), C2H5NO2, charge 0, SMILES [NH3+]CC(=O)[O-]
- L-tryptophan (MNXM741553; chebi:57912), C11H12N2O2, charge 0, SMILES [NH3+][C@@H](CC1=CNC2=C1C=CC=C2)C(=O)[O-]

The same reaction in each source database:
- BiGG r1747 (Y+LAT2 Utilized transport): Sodium [cytosol] + L-Tryptophan [cytosol] + Glycine [extracellular] = Glycine [cytosol] + Sodium [extracellular] + L-Tryptophan [extracellular]
- VMH r1747: Sodium [extracellular] + Glycine [cytosol] + L-tryptophan [extracellular] => Sodium [cytosol] + Glycine [extracellular] + L-tryptophan [cytosol]
